Synthesis and characterization of biopolyurethane crosslinked with castor oil-based hyperbranched polyols as polymeric solid–solid phase change materials
Synthesis and characterization of biopolyurethane crosslinked with castor oil-based hyperbranched polyols as polymeric solid–solid phase change materials. Joo Hyung Lee, et al. Sci Rep. 2022;12:14646. PMC9420148, S2

Pathway for the synthesis of the SSPCMs crosslinked with CO-based hyperbranched crosslinker.
